A biochemical reaction

Equation
4-Deoxy-4-sulfo-D-erythrulose + D-Glyceraldehyde 3-phosphate <=> D-Xylulose 5-phosphate + Sulfoacetaldehyde

Compounds
- D-Glyceraldehyde 3-phosphate (C00118, C3H7O6P)
- D-Xylulose 5-phosphate (C00231, C5H11O8P)
- Sulfoacetaldehyde (C00593, C2H4O4S)
- 4-Deoxy-4-sulfo-D-erythrulose (C22511, C4H8O6S)

Substrate-product pairs
- Sulfoacetaldehyde / 4-Deoxy-4-sulfo-D-erythrulose (RC00919)

Pathways
- Sulfoquinovose metabolism (map00566)
- Metabolic pathways (map01100)

Modules
- Sulfoquinovose degradation, beta-sulfoquinovose => isethionate (M01052)

The reaction described above: 4-deoxy-4-sulfo-D-erythrulose:D-glyceraldehyde-3-phosphate glycolaldehydetransferase
KEGG reaction R13001

Enzymes
- 6-deoxy-6-sulfo-D-fructose transketolase (EC 2.2.1.15)

Orthologs
- 6-deoxy-6-sulfo-D-fructose transketolase subunit SqwG (sqwG, K28644)
- 6-deoxy-6-sulfo-D-fructose transketolase subunit SqwH (sqwH, K28645)
